Plasmacytoid dendritic cells
Organism: Homo sapiens
Source: PanglaoDB, cell type

Members (57):
1. ARHGAP9, BCL11A, BLNK, BST2, CARD6, CCR7, CCR9, CD4, CD40, CD80, CD83, CD86, CD8A, CDH1, CLEC4C, CLEC4G, CMAHP, CUX2, CXCR3, CXCR4, DERL3, ERN1, ETV6, GPR183, GRM8, GZMB, IGLL1, IL17RB, IL3RA, IRF5, IRF7, IRF8, ITM2C, JCHAIN, KLK1, LAMP5, LILRA4, MAP3K2, MAP3K8, MCTP2, MZB1, NIBAN3, NRP1, PACSIN1, PRKCA, PTCRA, Q6KAS7, S100A8, SERPINF1, SLC15A4
2. SPIB, TCF4, TLR7, TLR9, TNFSF13B, TRADD, ZFAT